Lysine - Thermotogales
Thermotogales, RegPrecise 3

Biological process: Lysine biosynthesis
Effector: Lysine
Regulator family: RF00168
Regulator type: RNA regulatory element
Genomes: Thermotoga sp. RQ2 (8 genes); Thermotoga maritima MSB8 (8 genes); Thermotoga neapolitana DSM 4359 (8 genes); Thermotoga petrophila RKU-1 (8 genes); Thermosipho melanesiensis BI429 (7 genes); Petrotoga mobilis SJ95 (8 genes); Thermosipho africanus TCF52B (8 genes); Thermotogales bacterium TBF 19.5.1 (7 genes); Thermotoga naphthophila RKU-10 (8 genes)

Regulated gene orthologs, most conserved first:
- asd (Aspartate-semialdehyde dehydrogenase (EC 1.2.1.11)): 9 of 9 genomes (TRQ2_1417, TM1523, CTN_0970, Tpet_1269, Tmel_1873, Pmob_1226, THA_170, Kole_0108, Tnap_1286)
- dapA (Dihydrodipicolinate synthase (EC 4.2.1.52)): 9 of 9 genomes (TRQ2_1415, TM1521, CTN_0972, Tpet_1271, Tmel_1875, Pmob_1224, THA_172, Kole_0106, Tnap_1288)
- dapB (Dihydrodipicolinate reductase (EC 1.3.1.26)): 9 of 9 genomes (TRQ2_1414, TM1520, CTN_0973, Tpet_1272, Tmel_1876, Pmob_1223, THA_173, Kole_0105, Tnap_1289)
- dapD (2,3,4,5-tetrahydropyridine-2,6-dicarboxylate N-acetyltransferase (EC 2.3.1.89)): 9 of 9 genomes (TRQ2_1413, TM1519, CTN_0974, Tpet_1273, Tmel_1877, Pmob_1222, THA_174, Kole_0104, Tnap_1290)
- lysC (Aspartokinase (EC 2.7.2.4)): 9 of 9 genomes (TRQ2_1412, TM1518, CTN_0975, Tpet_1274, Tmel_1878, Pmob_1221, THA_175, Kole_0103, Tnap_1291)
- dapF (Diaminopimelate epimerase (EC 5.1.1.7)): 8 of 9 genomes (TRQ2_1416, TM1522, CTN_0971, Tpet_1270, Tmel_1874, THA_171, Kole_0107, Tnap_1287)
- lysA (Diaminopimelate decarboxylase (EC 4.1.1.20)): 6 of 9 genomes (TRQ2_1411, TM1517, CTN_0976, Tpet_1275, Pmob_1225, Tnap_1292)
- dapL (N-acetyl-L,L-diaminopimelate deacetylase (EC 3.5.1.47)): 6 of 9 genomes (TRQ2_1410, TM1516, CTN_0977, Tpet_1276, Pmob_1219, Tnap_1293)
- argD (Acetylornithine aminotransferase (EC 2.6.1.11)): 4 of 9 genomes (Tmel_1879, Pmob_1220, THA_176, Kole_0102)
